flavonoid biosynthesis (in equisetum)

Source: MetaCyc pathway diagram

Processes:
1. 3 malonyl-CoA + 4-coumaroyl-CoA + 3 H+ => 3 CO2 + 4 coenzyme A + naringenin chalcone
   catalysed by: TT4; aromatic polyketide synthase; naringenin-chalcone synthase; chalcone synthase; CHS_H1
2. naringenin chalcone => (2S)-naringenin
   catalysed by: chalcone isomerase; chalcone isomerase 1; TT5; AT5g66220
3. O2 + NADPH + (2S)-naringenin => H2O + NADP+ + (2S)-eriodictyol
   catalysed by: flavonoid 3'-hydroxylase; TT7
4. 2-oxoglutarate + (2S)-eriodictyol + O2 => succinate + CO2 + (+)-taxifolin
   catalysed by: flavanone 3β-hydroxylase; flavanone 3β-hydroxylase (inhibited by potassium cyanide, diethyldithiocarbamate, EDTA); FHT; TT6
5. O2 + 2-oxoglutarate + (+)-taxifolin => succinate + quercetin + CO2 + H2O
   catalysed by: FLS; flavonol synthase; flavonol synthase/flavanone 3-dioxygenase; anthocyanidin synthase/flavonol synthase
6. NADPH + (2S)-eriodictyol + O2 + H+ => NADP+ + H2O + (2S)-dihydrotricetin
   catalysed by: flavonoid 3',5'-hydroxylase
7. (2S)-naringenin + O2 + 2-oxoglutarate => CO2 + (+)-dihydrokaempferol + succinate
   catalysed by: TT6; FHT; flavonol synthase/flavanone 3-dioxygenase (needs or is activated by 2-chloroethylphosphonate, sucrose, 2-cis-abscisate, salicylate); flavonol synthase/flavanone 3-dioxygenase
8. 2-oxoglutarate + (+)-dihydrokaempferol + O2 => H+ + succinate + kaempferol + CO2 + H2O
   catalysed by: flavonol synthase; FLS; flavonol synthase/flavanone 3-dioxygenase; flavonol synthase/flavanone 3-dioxygenase (needs or is activated by salicylate, 2-chloroethylphosphonate, sucrose, 2-cis-abscisate)
9. 2-oxoglutarate + O2 + (2S)-eriodictyol => luteolin + succinate + H2O + CO2
   catalysed by: flavone synthase I (inhibited by Zn2+, Cu2+, 2,4-pyridinedicarboxylate)
10. (2S)-naringenin + O2 + 2-oxoglutarate => succinate + H+ + apigenin + H2O + CO2
   catalysed by: flavone synthase; flavone synthase I (needs or is activated by Fe2+, L-ascorbate); flavone synthase I (inhibited by Zn2+, 2,4-pyridinedicarboxylate, Cu2+)

Identifier: PWY-6787
